Glycogen biosynthesis in Streptococcus pneumoniae (strain ATCC 700669 / Spain 23F-1)

Class: Glycan biosynthesis

Member: Glycogen synthase, gene glgA (SPN23F10440), UniProt B8ZPW5, EC 2.4.1.21
  [(1->4)-alpha-D-glucosyl](n) + ADP-alpha-D-glucose = [(1->4)-alpha-D-glucosyl](n+1) + ADP + H(+) [RHEA:18189]
  Function: Synthesizes alpha-1,4-glucan chains using ADP-glucose.
  Evidence for the pathway: by sequence model
Member: Glucose-1-phosphate adenylyltransferase, gene glgC (SPN23F10420), UniProt B8ZPW3, EC 2.7.7.27
  alpha-D-glucose 1-phosphate + ATP + H(+) = ADP-alpha-D-glucose + diphosphate [RHEA:12120]
  Evidence for the pathway: by sequence model
